Organism: Citrobacter koseri (strain ATCC BAA-895 / CDC 4225-83 / SGSC4696)

Sub-pathway: protein N(6)-(lipoyl)lysine from octanoyl-[acyl-carrier-protein]
Step 1 of 2: Octanoyltransferase, gene lipB (CKO_02528), UniProt A8AJH4, EC 2.3.1.181
  octanoyl-[ACP] + L-lysyl-[protein] = N(6)-octanoyl-L-lysyl-[protein] + holo-[ACP] + H(+) [RHEA:17665]
  Location: Cytoplasm
  Function: Catalyzes the transfer of endogenously produced octanoic acid from octanoyl-acyl-carrier-protein onto the lipoyl domains of lipoate-dependent enzymes. Lipoyl-ACP can also act as a substrate although octanoyl-ACP is likely to be the physiological substrate.
  Evidence for the pathway: by sequence model
Step 2 of 2: Lipoyl synthase, gene lipA (CKO_02530), UniProt A8AJH6, EC 2.8.1.8
  [[Fe-S] cluster scaffold protein carrying a second [4Fe-4S](2+) cluster] + N(6)-octanoyl-L-lysyl-[protein] + 2 oxidized [2Fe-2S]-[ferredoxin] + 2 S-adenosyl-L-methionine + 4 H(+) = [[Fe-S] cluster scaffold protein] + N(6)-[(R)-dihydrolipoyl]-L-lysyl-[protein] + 4 Fe(3+) + 2 hydrogen sulfide + 2 5'-deoxyadenosine + 2 L-methionine + 2 reduced [2Fe-2S]-[ferredoxin] [RHEA:16585]
  Cofactors: [4Fe-4S] cluster
  Location: Cytoplasm
  Function: Catalyzes the radical-mediated insertion of two sulfur atoms into the C-6 and C-8 positions of the octanoyl moiety bound to the lipoyl domains of lipoate-dependent enzymes, thereby converting the octanoylated domains into lipoylated derivatives.
  Evidence for the pathway: by sequence model

Pathway: protein lipoylation via endogenous pathway (protein modification) in Citrobacter koseri (strain ATCC BAA-895 / CDC 4225-83 / SGSC4696).
